pathway: Dioxin degradation

ModelSEED model template for microbial. Each reaction is followed by the functional roles that bring it into a model.

NADH + O2 + H+ + 4-Chlorobiphenyl <=> NAD + cis-2,3-Dihydro-2,3-dihydroxy-4'-chlorobiphenyl (rxn03573; conditional)
  requires: biphenyl 2,3-dioxygenase (EC 1.14.12.18)
NAD + cis-2,3-Dihydro-2,3-dihydroxy-4'-chlorobiphenyl <=> NADH + H+ + 2,3-Dihydroxy-4'-chlorobiphenyl (rxn03556; conditional)
  requires: cis-2,3-dihydrobiphenyl-2,3-diol dehydrogenase (EC 1.3.1.56)
O2 + 2,3-Dihydroxy-4'-chlorobiphenyl <=> H+ + 2-Hydroxy-6-oxo-6-(4'-chlorophenyl)-hexa-2,4-dienoate (rxn03559; conditional)
  requires: biphenyl-2,3-diol 1,2-dioxygenase (EC 1.13.11.39)
H2O + 2-Hydroxy-6-oxo-6-(4'-chlorophenyl)-hexa-2,4-dienoate <=> H+ + Oxopent-4-enoate + 4-Chlorobenzoate (rxn03660; conditional)
NADPH + O2 + H+ + 4-Chlorobiphenyl <=> NADP + cis-2,3-Dihydro-2,3-dihydroxy-4'-chlorobiphenyl (rxn03574; conditional)
  requires: biphenyl 2,3-dioxygenase (EC 1.14.12.18)
NADH + O2 + H+ + Biphenyl <=> NAD + cis-2,3-Dihydro-2,3-dihydroxybiphenyl (rxn03575; conditional)
  requires: biphenyl 2,3-dioxygenase (EC 1.14.12.18)
NAD + cis-2,3-Dihydro-2,3-dihydroxybiphenyl <=> NADH + H+ + 3-Phenylcatechol (rxn03554; conditional)
  requires: cis-2,3-dihydrobiphenyl-2,3-diol dehydrogenase (EC 1.3.1.56)
O2 + 3-Phenylcatechol <=> H+ + 2,6-Dioxo-6-phenylhexa-3-enoate (rxn02478; conditional)
  requires: biphenyl-2,3-diol 1,2-dioxygenase (EC 1.13.11.39)
H2O + 2,6-Dioxo-6-phenylhexa-3-enoate <=> H+ + Benzoate + Oxopent-4-enoate (rxn01898; conditional)
NADPH + O2 + H+ + Biphenyl <=> NADP + cis-2,3-Dihydro-2,3-dihydroxybiphenyl (rxn03576; conditional)
  requires: biphenyl 2,3-dioxygenase (EC 1.14.12.18)
NADH + O2 + H+ + Carbazole <=> NAD + 2'-Aminobiphenyl-2,3-diol (rxn03714; conditional)
O2 + 2'-Aminobiphenyl-2,3-diol <=> H+ + 2-Hydroxy-6-oxo-(2'-aminophenyl)-hexa-2,4-dienoate (rxn03715; gapfilling)
H2O + 2-Hydroxy-6-oxo-(2'-aminophenyl)-hexa-2,4-dienoate <=> H+ + Anthranilate + Oxopent-4-enoate (rxn03666; conditional)
NADH + O2 + H+ + Dibenzofuran <=> NAD + 2,2',3-Trihydroxybiphenyl (rxn03734; conditional)
O2 + 2,2',3-Trihydroxybiphenyl <=> H+ + 2-Hydroxy-6-oxo-6-(2-hydroxyphenyl)-hexa-2,4-dienoate (rxn03711; gapfilling)
H2O + 2-Hydroxy-6-oxo-6-(2-hydroxyphenyl)-hexa-2,4-dienoate <=> H+ + Oxopent-4-enoate + SALC (rxn03661; conditional)
NADH + O2 + H+ + Dibenzo-p-dioxin <=> NAD + 2,2',3-Trihydroxydiphenylether (rxn03739; conditional)
O2 + 2,2',3-Trihydroxydiphenylether <=> H+ + 2-Hydroxy-6-oxo-6-(2-hydroxyphenoxy)-hexa-2,4-dienoate (rxn03713; gapfilling)
H2O + 2-Hydroxy-6-oxo-6-(2-hydroxyphenoxy)-hexa-2,4-dienoate <=> H+ + Catechol + 2-Hydroxymuconate (rxn03662; conditional)
NADPH + O2 + H+ + Carbazole => NADP + 2'-Aminobiphenyl-2,3-diol (rxn16354; conditional)